Reaction: (6'R)-beta,epsilon-carotene (MNXM731660) = alpha-cryptoxanthin (MNXM735277)
Not balanced or not checked.
Compounds:
- (6'R)-beta,epsilon-carotene (MNXM731660; chebi:35147), C40H56, charge 0, SMILES CC1=CCCC(C)(C)[C@H]1/C=C/C(C)=C/C=C/C(C)=C/C=C/C=C(C)/C=C/C=C(C)/C=C/C1=C(C)CCCC1(C)C
- alpha-cryptoxanthin (MNXM735277; metacycM:CPD-7421), C40H56O, charge 0, SMILES CC1=C[C@@H](O)CC(C)(C)C1/C=C/C(C)=C/C=C/C(C)=C/C=C/C=C(C)/C=C/C=C(C)/C=C/C1=C(C)CCCC1(C)C

The same reaction in each source database:
- ModelSEED: alpha-Carotene = alpha-Cryptoxanthin

Names: LUT1 (LUTEIN DEFICIENT 1); oxygen binding  [SP:tr:Q6TBX7_ARATH]; LUT1 (LUTEIN DEFICIENT 1); R_R07850_c; oxygen binding [SP:tr:Q6TBX7_ARATH]

Source identifiers: ModelSEED rxn31352
MetaNetX MNXR179754
